TPP regulon
Clostridium nexile DSM 1787, RegPrecise 3

Biological process: Thiamine biosynthesis
Effector: Thiamine pyrophosphate
Regulator family: RF00059
Regulog: TPP - Clostridia-3
Regulator type: RNA regulatory element
Size: 9 genes in 3 operons
Method: comparative genomics reconstruction; positions are relative to the first gene's start codon

Regulated operons:
- thiT. Element: CAATTTGCTAGGGGA... at -38 (score 60). Genes: thiT (CLONEX_00550): Substrate-specific component ThiT of thiamin ECF transporter.
- tenA-thiD-thiE. Element: TACTCAAGCAGGGGG... at -323 (score 70.9); TGTGTTTGCGAGGGA... at -163 (score 49.7). Genes: tenA (CLONEX_00625): Thiaminase II (EC 3.5.99.2); thiD (CLONEX_00626): Phosphomethylpyrimidine kinase (EC 2.7.4.7); thiE (CLONEX_00627): Thiamin-phosphate pyrophosphorylase (EC 2.5.1.3).
- thiW-thiM-thiE-thiD-thiC. Element: CAAAAACATAGGGGA... at -166 (score 66.3). Genes: thiW (CLONEX_00816): Substrate-specific component ThiW of predicted thiazole ECF transporter; thiM (CLONEX_00817): Hydroxyethylthiazole kinase (EC 2.7.1.50); thiE (CLONEX_00818): Thiamin-phosphate pyrophosphorylase (EC 2.5.1.3); thiD (CLONEX_00819): Phosphomethylpyrimidine kinase (EC 2.7.4.7); thiC (CLONEX_00820): Thiamin biosynthesis protein ThiC.
